Relations of Homo sapiens AMPD3 in Recon X, through Pathway Commons
These relations were computed from reaction records, so a cited paper may support only one of the underlying steps.

AMPD3 catalyses a step that follows the step catalysed by AACS [PMID 1400401, 1429593, 2345176, 7061490, 9857047, 10843999 and 3 more]; ACOT12 [PMID 238571, 1400401, 2345176, 2901103, 10843999, 14086739]; ACSBG2 [PMID 1400401, 1429593, 2345176, 9857047, 10954726, 12975357 and 3 more]; ACSL1 [PMID 1400401, 1429593, 1531127, 2345176, 9857047, 10548543 and 3 more]; ACSL3 [PMID 1400401, 1429593, 1531127, 2345176, 9857047, 10548543 and 7 more]; ACSL4 [PMID 1400401, 1429593, 2345176, 9857047, 11889465, 12525535 and 3 more]; ACSL5 [PMID 1400401, 1429593, 1531127, 2345176, 9857047, 10548543 and 2 more]; ACSS2 [PMID 1400401, 1429593, 2345176, 9857047, 10843999, 12623130]; ADK [PMID 970863, 1400401, 2345176]; ADSL [PMID 1302001, 1400401, 1429593, 2004782, 2345176, 8366112 and 3 more]; AK1 [PMID 1400401, 2345176]; AK5 [PMID 1400401, 2345176, 9434148]; AK7 [PMID 1400401, 2345176]; ALDH1A3 [PMID 1400401, 2345176, 11579996, 11946484]; ALDH3A1 [PMID 1400401, 2345176, 11579996, 11946484]; ALDH3B1 [PMID 1400401, 2345176, 11579996, 11946484]; ALDH3B2 [PMID 1400401, 2345176, 11579996, 11946484]; APRT [PMID 457664, 1400401, 1429593, 2345176, 7056730, 9857047 and 3 more]; ASNS [PMID 1400401, 1429593, 2345176, 2564390, 2886907, 9857047]; BAAT [PMID 1400401, 2345176, 11980911]; BPNT1 [PMID 1400401, 1429593, 2345176, 9857047, 10224133]; ENPP1 [PMID 1315502, 1400401, 1429593, 2345176, 8001561, 9857047]; FAM227B [PMID 448355, 487087, 1400401, 2345176]; FASN [PMID 1400401, 2345176, 9759482, 14598172, 18406340]; GALK1 [PMID 448355, 487087, 1400401, 2345176].
AMPD3 catalyses a step that follows the step catalysed by GMPS [PMID 1400401, 1429593, 2345176, 7706277, 8089153, 9857047 and 1 more]; GPD2 [PMID 1400401, 1924964, 2009071, 2345176, 2884217, 7341659 and 1 more]; HLCS [PMID 1400401, 1429593, 2345176, 7732023, 9630604, 9857047 and 6 more]; LEFTY1 [PMID 438652, 1400401, 2345176, 6173037, 10749848, 10884298 and 1 more]; NADSYN1 [PMID 1400401, 1429593, 2345176, 9857047, 12547821]; NUDT2 [PMID 1400401, 2345176, 7767787, 9479504]; NUDT5 [PMID 1400401, 1429593, 2345176, 9857047, 10567213, 10722730 and 5 more]; OXSM [PMID 1400401, 2345176, 9759482, 14598172, 18406340]; PDE10A [PMID 1400401, 1429593, 2345176, 8562305, 8884271, 9102399 and 26 more]; PDE11A [PMID 1400401, 1429593, 2345176, 8562305, 8884271, 9102399 and 26 more]; PDE1B [PMID 1400401, 1429593, 2345176, 8562305, 8884271, 9102399 and 26 more]; PDE1C [PMID 1400401, 1429593, 2345176, 8562305, 8884271, 9102399 and 26 more]; PDE3A [PMID 1400401, 1429593, 2345176, 8562305, 8884271, 9102399 and 26 more]; PDE4A [PMID 1400401, 1429593, 2345176, 8562305, 8884271, 9102399 and 26 more]; PDE4B [PMID 1400401, 1429593, 2345176, 8562305, 8884271, 9102399 and 26 more]; PDE4D [PMID 1400401, 1429593, 2345176, 8562305, 8884271, 9102399 and 26 more]; PDE7B [PMID 1400401, 1429593, 2345176, 8562305, 8884271, 9102399 and 26 more]; PDE8B [PMID 1400401, 1429593, 2345176, 8562305, 8884271, 9102399 and 26 more]; PPCS [PMID 1400401, 1429593, 2345176, 9857047, 11923312, 12906824]; PRPS1 [PMID 1400401, 1429593, 2345176, 4328836, 8253776, 9857047]; PRPS2 [PMID 1400401, 1429593, 2345176, 4328836, 8253776, 9857047]; PYCR1 [PMID 438652, 1400401, 2345176, 6173037, 10749848, 10884298 and 1 more]; PYCR2 [PMID 438652, 1400401, 2345176, 6173037, 10749848, 10884298 and 1 more]; PYCR3 [PMID 438652, 1400401, 2345176, 6173037, 10749848, 10884298 and 1 more]; SEPHS1 [PMID 1400401, 2345176, 6461656, 8811175].
AMPD3 catalyses a step that follows the step catalysed by SLC27A2 [PMID 1400401, 1429593, 2345176, 9857047, 10198260, 10479480 and 9 more]; SLC27A3 [PMID 1400401, 2345176, 16357361, 16868315, 17495600, 17901542]; SLC27A4 [PMID 9, 2009, 1400401, 2345176, 10518211, 12856180 and 6 more]; SLC27A5 [PMID 1400401, 1429593, 2345176, 9857047, 10479480, 10749848 and 5 more]; SLC27A6 [PMID 1400401, 2345176, 16357361, 16868315, 17495600, 17901542].
AMPD3 catalyses a step that precedes the step catalysed by ADSS2 [PMID 1400401, 1429593, 1592113, 2004783, 2345176, 9857047 and 1 more]; AKR1A1 [PMID 1400401, 2345176, 12009299, 12669231]; AKR1B1 [PMID 1400401, 2345176, 12009299, 12669231]; ATIC [PMID 1400401, 2345176, 9378707, 11948179, 14966129]; CTPS1 [PMID 1400401, 2345176]; DCTD [PMID 1400401, 2345176, 7642519, 7685356]; GLUL [PMID 1400401, 1429593, 2345176, 8551033, 9359847, 9857047 and 2 more]; HIBCH [PMID 1400401, 2345176, 3888072]; IMPDH1 [PMID 1400401, 1429593, 2345176, 2902093, 7763314, 7903306 and 2 more]; IMPDH2 [PMID 1400401, 1429593, 2345176, 7763314, 7903306, 9857047 and 1 more]; LGSN [PMID 1400401, 2345176]; NT5C2 [PMID 1383219, 1400401, 1429593, 2159925, 2345176, 2549385 and 7 more]; PNPO [PMID 1400401, 2345176, 6380540]; RHBG [PMID 1400401, 1417776, 2345176, 8595899, 10444453, 11024028 and 3 more]; SLC12A1 [PMID 1400401, 2345176, 7629105, 8640224, 10617769, 12657561 and 1 more]; SLC12A4 [PMID 1400401, 2345176, 8663127, 10187864, 10347194, 10600773 and 2 more]; SLC12A6 [PMID 1400401, 2345176, 8663127, 10187864, 10347194, 10600773 and 2 more]; SLC12A7 [PMID 1400401, 2345176, 8663127, 10187864, 10347194, 10600773 and 2 more]; SLC24A2 [PMID 1400401, 2345176, 9478004, 10484410, 10662833, 11294880 and 2 more]; SLC9A1 [PMID 1400401, 2345176, 2536298, 2581505, 7631746, 8199403 and 3 more]; SLC9A2 [PMID 1400401, 2345176, 2536298, 2581505, 7631746, 8199403 and 3 more]; SLC9A3 [PMID 1400401, 2345176, 2536298, 2581505, 7631746, 8199403 and 3 more].
AMPD3 controls consumption of adenosine 5'-monophosphate [PMID 1400401, 2345176].
AMPD3 controls production of IMP(2-) [PMID 1400401, 1429593, 2345176, 9857047]; ammonium [PMID 1400401, 1429593, 2345176, 9857047].